Metabolic Oligosaccharide Engineering: Implications for Selectin-Mediated Adhesion and Leukocyte Extravasation
Metabolic Oligosaccharide Engineering: Implications for Selectin-Mediated Adhesion and Leukocyte Extravasation. Ruben T. Almaraz, et al. Ann Biomed Eng. ;40(4):806-815. PMC3311704, F1

(A) Sialic acid biosynthesis begins with UDP-GlcNAc, which is converted to CMP-Neu5Ac; in humans Neu5Ac is subsequently installed into cell surface glycans by one of 20 sialyltransferases. (B) Various “R’” modified sialosides can be introduced into glycoconjugates by using the indicated CMP-Neu5Ac analogs. (C) Alternately, the sialic acid pathway can be intercepted with ManNAc analogs bearing (D) non-reactive alkyl N-acyl groups, (E) bioorthogonal functional groups, or (F) fluorinated substituents.
